Text mining of the figure suggests these Homo sapiens genes: SMAD2, SMAD3, SMAD4, LRP6, LRP5, GSK3B, CTNNB1, CCND1, SMO, GLI1, GLI2, SHH, PTCH1, STAT3, SOX2

Caption: CSCs and EMT signaling pathways: After the activation of the WNT pathway, β-catenin is transported to the nucleus. During SHH signal transduction, the PTCH1 transmembrane protein receptor activates SMO and GLI 1/2 transcription factor detachment from SUFU to increase snail expression. IL-6 can activate STAT3 to modulate EMT and CSCs. P50-p65 is an important factor for NF-κB signal to exert biological function. Activation of the SMAD complex leads to enhancement of tumor progression. PI3K and PTEN antagonize each other and further regulate mTORC1/2 by phosphorylating AKT (,). CSCs, cancer stem cells; EMT, epithelial-mesenchymal transition; SHH, Sonic Hedgehog; PTCH1, Patched 1; PTEN, phosphatase and tensin homolog.
Paper: Properties of flavonoids in the treatment of bladder cancer (Review). Yue Lv, et al. Exp Ther Med. 2022 Nov;24(5):676. PMC9522619, F3
Pathway figure: Properties of flavonoids in the treatment of bladder cancer (Review)
